Text mining of the figure suggests these Homo sapiens genes: PARP1, PARP2, XRCC1, PCNA, ERCC1, ATM, BRCA2, RAD51, XRCC4, POLN
Text mining of the figure suggests these Mus musculus genes: Parp1, Parp2, Xrcc1, Pcna, Ercc1, Atm, Brca2, Rad51, Xrcc4, Poln

Caption: Sources of DNA damage and DNA damage response (DDR) network. (A) DNA damage repair choices. Small base alterations could be recognized and corrected through base excision repair (BER) pathway; longer base damages that disturb DNA-helix structure, such as bulky DNA adducts, are repaired through the nucleotide excision repair (NER) pathway; for double –strand breaks (DSBs) repair, homologous recombination (HR) and non-homologous end-joining (NHEJ) are two main repair mechanisms. (B) DNA tolerance pathway. Following persistent genotoxic stress, cells allow temporary DNA replication in the presence of unrepaired templates. Monoubiquitinated proliferating cell nuclear antigen (PCNA) facilitates translesion synthesis (TLS) while polyubiquitinated PCNA associates template switching (TS). Apart from Polζ-mediated TLS is an error-prone process, Polη-mediated TLS and TS are error-free processes (modified from reference ). Image created with BioRender.
Paper: Sweet Melody or Jazz? Transcription Around DNA Double-Strand Breaks. Qilin Long, et al. Front Mol Biosci. 2021;8:655786. PMC8096065, F1
Pathway figure: Sweet Melody or Jazz? Transcription Around DNA Double-Strand Breaks
